Pbx1: innate immunity interactions
Curated in InnateDB. Organism: Mus musculus.

Complex of 3 interactors (transcriptional regulation; SOX3 dna). electrophoretic mobility shift assay, PMID 19799567
Complex of 6 interactors (physical association). tandem affinity purification, fibroblast, embryonic fibroblast cell line, PMID 17623278
Gata2 interacts with Pbx1 (physical association; Gata2 dna, Pbx1 dna). chromatin immunoprecipitation assay, bone marrow, PMID 21186366
Gnrh1 interacts with Pbx1 (physical association; Gnrh1 dna). chromatin immunoprecipitation assay, neuron, hypothalamus, PMID 15138251
Hoxa1 physically interacts with Pbx1 (physical interaction; Hoxa1 dna). two hybrid, PMID 20211142; pull down, PMID 19115252; bimolecular fluorescence complementation, PMID 22745600
Ldb1 interacts with Pbx1 (transcriptional regulation; Pbx1 dna). chromatin immunoprecipitation assay, bone marrow, PMID 21186366
Tal1 interacts with Pbx1 (physical association; Tal1 dna, Pbx1 dna). chromatin immunoprecipitation assay, bone marrow, PMID 21186366